Relations of Homo sapiens MIR219A2 in Comparative Toxicogenomics Database, through Pathway Commons

MIR219A2 is affected by Licochalcone B [PMID 33647349].